Reaction: 2-oxoglutarate [side 1] + L-2-aminoadipate [side 2] = 2-oxoglutarate [side 2] + L-2-aminoadipate [side 1]
Mass and charge balanced. Transport between compartments.

The same reaction in each source database:
- BiGG: 2-Oxoglutarate [cytosol] + L 2 Aminoadipate C6H10NO4 [mitochondrion] = L 2 Aminoadipate C6H10NO4 [cytosol] + 2-Oxoglutarate [mitochondrion]
- Rhea: L-2-aminoadipate(in) + 2-oxoglutarate(out) = L-2-aminoadipate(out) + 2-oxoglutarate(in)
- VMH: L-2-aminoadipate(1-) [cytosol] + 2-Oxoglutarate [mitochondrion] => L-2-aminoadipate(1-) [mitochondrion] + 2-Oxoglutarate [cytosol]

Names: L-2-aminoadipate shuttle (cytosol/mitochondria)

Source identifiers: BiGG 2AMADPTm, Rhea 71747, VMH 2AMADPTm
MetaNetX MNXR94780
